ADP-ribosylation factor-like protein 6
KEGG ortholog K07951
Symbol: ARL6, BBS3

## Diseases
  Bardet-Biedl syndrome (H00418)
  Retinitis pigmentosa (H00527)

## Functional classification
  KEGG Orthology (KO) > Brite Hierarchies > Protein families: signaling and cellular processes > Cilium and associated proteins
  KEGG Orthology (KO) > Brite Hierarchies > Protein families: signaling and cellular processes > Exosome
  KEGG Orthology (KO) > Brite Hierarchies > Protein families: signaling and cellular processes > GTP-binding proteins
  Cilium and associated proteins > Primary cilia and associated proteins > BBSome
  Exosome > Exosomal proteins > Exosomal proteins of other body fluids (saliva and urine)
  GTP-binding proteins > Small (monomeric) G-proteins > Arf/Sar Family > Arl6

## Genes in model organisms
  Homo sapiens (human): ARL6
  Mus musculus (house mouse): Arl6
  Drosophila melanogaster (fruit fly): Arl6
  Caenorhabditis elegans (nematode): arl-6
  Rattus norvegicus (rat): Arl6
  Danio rerio (zebrafish): arl6

## References
  Wiens CJ et al. Bardet-Biedl syndrome-associated small GTPase ARL6 (BBS3) functions at or near the ciliary gate and modulates Wnt signaling. J Biol Chem 285:16218-30 (2010) doi:10.1074/jbc.M109.070953
